Methylglyoxal Metabolism in an organism that the file does not name
Subsystem of OptFlux repository model iBP722, a genome-scale metabolic model of an organism that the file does not name. It holds 2 reactions and 3 genes.
The model file names no subsystems; reactions are grouped by the subsystem or pathway that their identifiers have in BiGG, VMH, KEGG or MetaCyc, so a group may be only a fragment of its pathway.

1. (R)-S-Lactoylglutathione methylglyoxal-lyase (isomerizing) (LGTHL), EC 4.4.1.5
   Methylglyoxal + Glutathione -> (R)-S-Lactoylglutathione  (cytosol)
   Genes: Asuc_1808

2. (R)-S-Lactoylglutathione hydrolase (GLYOX), EC 3.1.2.6
   H2O + (R)-S-Lactoylglutathione -> Glutathione + (R)-Lactate  (cytosol)
   Genes: Asuc_1657 or Asuc_1187